Natural Phytochemicals Derived from Gymnosperms in the Prevention and Treatment of Cancers
Natural Phytochemicals Derived from Gymnosperms in the Prevention and Treatment of Cancers. Tayyebeh Ghaffari, et al. Int J Mol Sci. 2021 Jun;22(12):6636. PMC8234227, F4

Mechanism of pinocembrin induction of apoptosis in cancer cells. In the intrinsic pathway, the expression of the pro-apoptotic proteins B-cell lymphoma-2 (Bcl-2) associated X protein, Bcl-2 homologous antagonist/killer, and Bcl-2-like protein 11 increases and that of the anti-apoptotic proteins Bcl-2 and Bcl-extra-large decreases. Cytochrome c translocates from the mitochondria to the cytosol, leading to apoptosis. In the extrinsic pathway, pinocembrin leads to apoptosis via the Fas-associated protein death domain/caspase-8/caspase-3 signaling pathway.

Automatic matches of the figure's words to Homo sapiens gene names (unchecked): FAS, FADD, ATF6, XBP1, TRAF2, MTOR, ULK1, BID, BAX
